# ZFP3 protein (gene ZFP3, UniProt A5PJK9, BMDBP01658)

Organism: Bos taurus
Type: enzyme
General function: Involved in nucleic acid binding

## Associated metabolites
trans-Aconitic acid; Zinc